Abhd6 (MGI:MGI:1913332)
Organism: Mus musculus
Type: Gene Ontology causal activity model

Annotated activities:
- Abhd6 acts causally upstream of or within long-term synaptic depression [PMID 20657592]
- Abhd6 acts causally upstream of or within regulation of endocannabinoid signaling pathway [PMID 20657592]
- Abhd6 acts causally upstream of or within negative regulation of cell migration [PMID 20657592]
- Abhd6 has monoacylglycerol lipase activity [PMID 20657592]
Other statements:
- Abhd6 (located in mitochondrion) [PMID 20657592]
- Abhd6 (part of AMPA glutamate receptor complex) [PMID 22632720]